Curated chemical-gene interactions, Comparative Toxicogenomics Database
Organism: Danio rerio

The compound results in decreased expression of mRNA:
- cry5, cry-dash, cyp2k18, cyp2x8, cyp2y3, cyp3a65, gsta.1, gsto2, hsp70.2, hsp70.3, hsp70l, lonrf1, nfe2l2b, per2, prxl2b, tefa, wdr76, xpc (PMID 36470842)

The compound results in increased expression of mRNA:
- btg2, ccn1, dhrs13a.2, egr1, egr4, fosab, npas4a, nr1d2a, nr4a1, ppp1r3c2a (PMID 36470842)

Effects on cell and tissue processes:
- the compound affects exocrine pancreas development, in Pancreas (PMID 36470842)
- the compound affects pancreas development, in Islets of Langerhans (PMID 36470842)

Compound: tris(4-chlorophenyl)methanol (MeSH C104274)
